# DRD5 mutation
KEGG variant 1816v1, Homo sapiens
Type: Loss of function
Gene: DRD5  D(1B) dopamine receptor

Variations:
  mutations; OmimVar: 126453

Networks:
  Neuroactive ligand signaling (nt06544)

Diseases:
  Attention deficit hyperactivity disorder (ADHD) (H01895)

References:
  Kustanovich V et al. Transmission disequilibrium testing of dopamine-related candidate gene polymorphisms in ADHD: confirmation of association of ADHD with DRD4 and DRD5. Mol Psychiatry 9:711-7 (2004) PMID:14699430
